MNXR105373: 3-hydroxyacyl-CoA dehydratase (3-hydroxytetradecanoyl-CoA)

Reaction: (2E)-tetradecenoyl-CoA + H2O = (3S)-hydroxytetradecanoyl-CoA
Mass and charge balanced.
EC numbers: 4.2.1.17 (enoyl-CoA hydratase); 4.2.1.74 (medium-chain-enoyl-CoA hydratase)

The same reaction in each source database:
- BiGG ECOAH6 (3-hydroxyacyl-CoA dehydratase (3-hydroxytetradecanoyl-CoA)): H2O H2O + Trans-Tetradec-2-enoyl-CoA = (S)-3-Hydroxytetradecanoyl-CoA
- BiGG ECOAH6m (Enoyl-CoA hydratase (C14:0)): H2O H2O + Trans-Tetradec-2-enoyl-CoA = (S)-3-Hydroxytetradecanoyl-CoA
- BiGG ECOAH6p (3 hydroxyacyl CoA dehydratase 3 hydroxytetradecanoyl CoA peroxisomal): H2O H2O + Trans-Tetradec-2-enoyl-CoA = (S)-3-Hydroxytetradecanoyl-CoA
- BiGG r0720 ((S)-3-Hydroxytetradecanoyl-CoA hydro-lyase Fatty acid elongation in mitochondria / Fatty acid metabolism): (S)-3-Hydroxytetradecanoyl-CoA = H2O H2O + Tetradecenoyl-CoA;(2E)-Tetradecenoyl-CoA
- BiGG r0720_1 ((S)-3-Hydroxytetradecanoyl Coenzyme A Hydro-Lyase): (S)-3-Hydroxytetradecanoyl-CoA = H2O H2O + (2E)-Tetradecenoyl Coenzyme A
- BiGG r0721 ((S)-3-Hydroxytetradecanoyl Coenzyme A Hydro-Lyase): (S)-3-Hydroxytetradecanoyl-CoA = H2O H2O + (2E)-Tetradecenoyl Coenzyme A
- KEGG R04740 ((S)-3-hydroxytetradecanoyl-CoA hydro-lyase): (S)-3-Hydroxytetradecanoyl-CoA <=> trans-Tetradec-2-enoyl-CoA + H2O
- MetaCyc RXN-14273 (trans-tetradec-2-enoyl-CoA hydratase): (S)-3-hydroxytetradecanoyl-CoA <=> (2E)-tetradec-2-enoyl-CoA + H2O
- Rhea 31171: (3S)-hydroxytetradecanoyl-CoA = (2E)-tetradecenoyl-CoA + H2O
- SABIO-RK 4396: (S)-3-Hydroxytetradecanoyl-CoA = H2O + trans-Tetradec-2-enoyl-CoA
- ModelSEED rxn03241 ((S)-3-Hydroxytetradecanoyl-CoA hydro-lyase; 3-hydroxyacyl-CoA dehydratase (3-hydroxytetradecanoyl-CoA); R04740; enoyl-CoA hydratase (C14:0)): (S)-3-Hydroxytetradecanoyl-CoA = H2O + (2E)-Tetradecenoyl-CoA
- ModelSEED rxn30370 (3-hydroxyacyl-CoA dehydratase (3-hydroxytetradecanoyl-CoA), peroxisomal; (S)-3-Hydroxytetradecanoyl-CoA hydro-lyase; 3-hydroxyacyl-CoA dehydratase (3-hydroxytetradecanoyl-CoA); ECOAH6p; enoyl-CoA hydratase (C14:0)): (S)-3-Hydroxytetradecanoyl-CoA = H2O + (2E)-Tetradecenoyl-CoA
- ModelSEED rxn34732 (enoyl-CoA hydratase (C14:0); (S)-3-Hydroxytetradecanoyl-CoA hydro-lyase; 3-hydroxyacyl-CoA dehydratase (3-hydroxytetradecanoyl-CoA); R_ECOAH6m): (S)-3-Hydroxytetradecanoyl-CoA = H2O + (2E)-Tetradecenoyl-CoA
- ModelSEED rxn43212 (trans-tetradec-2-enoyl-CoA hydratase): (S)-3-hydroxytetradecanoyl-CoA = H2O + (2E)-Tetradecenoyl-CoA
- VMH ECOAH6: (S)-3-Hydroxytetradecanoyl-CoA => Water + trans-Tetradec-2-enoyl-CoA
- VMH r0720: Water + trans-tetradec-2-enoyl-CoA(4-) => (S)-3-Hydroxytetradecanoyl-CoA
- VMH r0721: Water + trans-tetradec-2-enoyl-CoA(4-) => (S)-3-Hydroxytetradecanoyl-CoA
